Curated chemical-gene interactions, Comparative Toxicogenomics Database
Organism: organism not stated

Interactions in context:
- the compound analog inhibits the reaction [ABCB1 protein results in increased transport of bisbenzimide ethoxide trihydrochloride] (PMID 23856525)
- the compound analog inhibits the reaction [ABCG2 protein results in increased transport of bisbenzimide ethoxide trihydrochloride] (PMID 23856525)

Compound: 9-((2-phosphonylmethoxy)ethyl)guanine (MeSH C063380)
